homeobox protein ESX1
KEGG ortholog K18491
Symbol: ESX1

[Pathways]
Signaling pathways regulating pluripotency of stem cells (map04550)

[Functional classification]
KEGG Orthology (KO) > Brite Hierarchies > Protein families: genetic information processing > Transcription factors
Transcription factors > Eukaryotic type > Helix-turn-helix > Homeo domain Paired-related

[Genes in model organisms]
Homo sapiens (human): ESX1
Mus musculus (house mouse): Esx1
Rattus norvegicus (rat): Esx1

[References]
Fohn LE and Behringer RR. ESX1L, a novel X chromosome-linked human homeobox gene expressed in the placenta and testis. Genomics 74:105-8 (2001) doi:10.1006/geno.2001.6532
